Pathway figure: Molecular signatures associated with prostate cancer cell line (PC-3) exposure to inactivated Zika virus
Paper: Molecular signatures associated with prostate cancer cell line (PC-3) exposure to inactivated Zika virus. Jeany Delafiori, et al. Sci Rep. 2019;9:15351. PMC6814752, Figure 2

Caption: Lipid metabolism alterations induced by ZVp on prostate cancer cells (PC-3 line) mediate increased levels of: phosphatidylinositol, a marker of ZIKV interaction with autophagic pathway (1); ceramides, that contribute to autophagy (1), mitochondrial stress (2) and membrane curvature (3); and phosphatidylethanolamine, which assist on particle recognition (4) and autophagosome formation (5). Zika virus stresses prostate cancer cells leading to high levels of ROS and consequently the presence of oxidized molecules (6) and inflammatory mediators (7). Together, all these factors may contribute to trigger cellular stress and prostate cancer cell death. Abbreviations: AA – arachidonic acid; COX – cyclooxygenase; ER – Endoplasmic reticulum; OxPL – Oxidized phospholipids; PAF – Platelet Activating Factor; PAFR – PAF receptor; PE – Phosphatidylethanolamine; PI – Phosphatidylinositol; ROS – Reactive Oxygen Species.
